stat4 (ZFIN:ZDB-GENE-030616-264)
Organism: Danio rerio
Type: Gene Ontology causal activity model

Annotated activities:
- stat4 acts causally upstream of or within vasculogenesis [PMID 28256502]